Organism: Homo sapiens

Steps in order:

Step 1: GRB2-1:SOS1 binds p-IRS1,p-IRS2
Inactive p21ras:GDP is anchored to the plasma membrane by a farnesyl residue. Insulin stimulation results in phosphorylation of IRS1/2 on tyrosine residues. GRB2 binds the phosphotyrosines via its SH2 domain. As IRS is phosphorylated by the insulin receptor near to the plasma membrane, the GRB2:SOS1:IRS interaction brings SOS1 and p21 Ras into close proximity.
Inputs: GRB2-1:SOS1 + p-Y-IRS1,p-Y-IRS2
Outputs: GRB2-1:SOS1:p-Y-IRS1,p-Y-IRS2
Takes place in: cytosol
Where:
  GRB2-1:SOS1 = complex of GRB2-1, SOS1
  p-Y-IRS1,p-Y-IRS2 = any of p-Y-IRS1, p-Y-IRS2
  p-Y-IRS1: with O4'-phospho-L-tyrosine
  p-Y-IRS2: with O4'-phospho-L-tyrosine
  GRB2-1:SOS1:p-Y-IRS1,p-Y-IRS2 = complex of GRB2-1:SOS1, p-Y-IRS1,p-Y-IRS2
PMID: 8530377, 8810325, 9832424, 9852124, 9003010, 8316835, 8621421
Follows, from another pathway: GRB2-1 binds SOS1; Dissociation of IRS-P from insulin receptor
Followed by: step 2
Leads on, in another pathway, to: MAPK3,(MAPK1) phosphorylates GRB2-1:SOS1:p-Y-IRS1,p-Y-IRS2; RAS GEFs promote RAS nucleotide exchange

Step 2: GRB2:SOS1:p-Y-IRS1,p-Y-IRS2 mediated nucleotide exchange of RAS
SOS promotes the formation of GTP-bound RAS, thus activating this protein. RAS activation results in activation of the protein kinases RAF1, B-Raf, and MAP-ERK kinase kinase (MEKK), and the catalytic subunit of PI3K, as well as of a series of RALGEFs. The activation cycle of RAS GTPases is regulated by their interaction with specific guanine nucleotide exchange factors (GEFs) and GTPase-activating proteins (GAPs). GEFs promote activation by inducing the release of GDP, whereas GAPs inactivate RAS-like proteins by stimulating their intrinsic GTPase activity. NGF-induced RAS activation via SHC-GRB2-SOS is maximal at 2 min but it is no longer detected after 5 min. Therefore, the transient activation of RAS obtained through SHC-GRB2-SOS is insufficient for the prolonged activation of ERKs found in NGF-treated cells.
Inputs: p21 RAS:GDP [plasma membrane] + GTP [cytosol]
Outputs: GDP [cytosol] + p21 RAS:GTP [plasma membrane]
Enzyme or catalyst: GRB2-1:SOS1:p-Y-IRS1,p-Y-IRS2 [cytosol], guanyl-nucleotide exchange factor activity
Where:
  p21 RAS:GDP = complex of GDP, mature p21 RAS
  mature p21 RAS = any of S-Farn-Me-PalmS KRAS4A, S-Farn-Me PalmS NRAS, S-Farn-Me-2xPalmS HRAS, S-Farn-Me KRAS4B
  S-Farn-Me-PalmS KRAS4A: with S-farnesyl-L-cysteine methyl ester at 186, S-palmitoyl-L-cysteine at 180
  S-Farn-Me PalmS NRAS: with S-farnesyl-L-cysteine methyl ester at 186, S-palmitoyl-L-cysteine at 181
  S-Farn-Me-2xPalmS HRAS: with S-farnesyl-L-cysteine methyl ester at 186, S-palmitoyl-L-cysteine at 181, S-palmitoyl-L-cysteine at 184
  S-Farn-Me KRAS4B: with S-farnesyl-L-cysteine methyl ester at 185
  p21 RAS:GTP = complex of GTP, mature p21 RAS
Leads on, in another pathway, to: MAPK3,(MAPK1) phosphorylates GRB2-1:SOS1:p-Y-IRS1,p-Y-IRS2

Members (7): GRB2, HRAS, IRS1, IRS2, KRAS, NRAS, SOS1

Name of the pathway: SOS-mediated signalling
Reactome R-HSA-112412

Parent pathway: IRS-mediated signalling

SOS is recruited to the plasma membrane and mediates activation of Ras.